Reaction: Acetyl-CoA + 1-O-Hexadecyl-lyso-sn-glycero-3-phosphocholine <-> Coenzyme A + 1-O-Hexadecyl-2-acetyl-sn-glycero-3-phosphocholine (SABIO-RK)
MetaNetX Reaction: MNXR172738

Homo sapiens: 1-alkylglycerophosphocholine O-acetyltransferase (EC 2.3.1.67). Source: Characterization of acetyl-CoA: lyso-PAF acetyltransferase of human mesangial cells (PMID 16258193).
  1-O-Hexadecyl-lyso-sn-glycero-3-phosphocholine + Acetyl-CoA => Coenzyme A + 1-O-Hexadecyl-2-acetyl-sn-glycero-3-phosphocholine; tissue mesangial cell; rate law Michaelis-Menten; pH 7.4, 37 °C; Km(1-O-Hexadecyl-lyso-sn-glycero-3-phosphocholine) 9.21e-06 ± 2.37e-06 M, concentration(Acetyl-CoA) 0.0002 M, Vmax 4.483e-08 ± 5.183e-09 mol s^-1 g^-1, concentration(1-O-Hexadecyl-lyso-sn-glycero-3-phosphocholine) 2.5e-06 to 4e-05 M, concentration(unknown compound) 0.23 mg/ml
  Acetyl-CoA + 1-O-Hexadecyl-lyso-sn-glycero-3-phosphocholine => Coenzyme A + 1-O-Hexadecyl-2-acetyl-sn-glycero-3-phosphocholine; tissue mesangial cell; rate law Michaelis-Menten; pH 7.4, 37 °C; Km(Acetyl-CoA) 7.12e-05 ± 1.51e-05 M, Vmax 4.717e-08 ± 4.2e-09 mol s^-1 g^-1, concentration(unknown compound) 0.23 mg/ml, concentration(1-O-Hexadecyl-lyso-sn-glycero-3-phosphocholine) 2e-05 M, concentration(Acetyl-CoA) 2.5e-05 to 0.0008 M
  1-O-Hexadecyl-lyso-sn-glycero-3-phosphocholine + Acetyl-CoA => 1-O-Hexadecyl-2-acetyl-sn-glycero-3-phosphocholine + Coenzyme A; tissue mesangial cell; rate law Michaelis-Menten; pH 7.4, 37 °C; concentration(1-O-Hexadecyl-lyso-sn-glycero-3-phosphocholine) 2e-05 M, concentration(Acetyl-CoA) 2.5e-05 to 0.0008 M, Vmax 4.933e-08 mol s^-1 g^-1, Km(Acetyl-CoA) 5.12e-05 M, concentration(unknown compound) 0.23 mg/ml
  1-O-Hexadecyl-lyso-sn-glycero-3-phosphocholine + Acetyl-CoA => 1-O-Hexadecyl-2-acetyl-sn-glycero-3-phosphocholine + Coenzyme A; tissue mesangial cell; rate law Michaelis-Menten; pH 7.4, 37 °C; concentration(unknown compound) 0.23 mg/ml, Km(Acetyl-CoA) 4.2e-05 M, concentration(Acetyl-CoA) 2.5e-05 to 0.0008 M, concentration(1-O-Hexadecyl-lyso-sn-glycero-3-phosphocholine) 2e-05 M, Vmax 3.417e-08 mol s^-1 g^-1
  Acetyl-CoA + 1-O-Hexadecyl-lyso-sn-glycero-3-phosphocholine => Coenzyme A + 1-O-Hexadecyl-2-acetyl-sn-glycero-3-phosphocholine; tissue mesangial cell; rate law Michaelis-Menten; pH 7.4, 37 °C; concentration(unknown compound) 0.23 mg/ml, concentration(1-O-Hexadecyl-lyso-sn-glycero-3-phosphocholine) 2.5e-06 to 4e-05 M, Vmax 5.283e-08 mol s^-1 g^-1, concentration(Acetyl-CoA) 0.0002 M, Km(1-O-Hexadecyl-lyso-sn-glycero-3-phosphocholine) 1.13e-05 M
  1-O-Hexadecyl-lyso-sn-glycero-3-phosphocholine + Acetyl-CoA => 1-O-Hexadecyl-2-acetyl-sn-glycero-3-phosphocholine + Coenzyme A; tissue mesangial cell; rate law Michaelis-Menten; pH 7.4, 37 °C; Km(1-O-Hexadecyl-lyso-sn-glycero-3-phosphocholine) 1.24e-05 M, Vmax 4.767e-08 mol s^-1 g^-1, concentration(1-O-Hexadecyl-lyso-sn-glycero-3-phosphocholine) 2.5e-06 to 4e-05 M, concentration(unknown compound) 0.23 mg/ml, concentration(Acetyl-CoA) 0.0002 M